2'-N,N-Dihydroxynocardicin C <=> Nocardicin A + H2O
KEGG reaction R13425

Equation
2'-N,N-Dihydroxynocardicin C <=> Nocardicin A + H2O

Compounds
  H2O (C00001, H2O)
  Nocardicin A (C01941, C23H24N4O9)
  2'-N,N-Dihydroxynocardicin C (C22983, C23H26N4O10)

Enzymes
  nocardicin C N-oxygenase (EC 1.14.15.43)

Comment
  the last step of three-step reaction (see R10882, R13423+R13424+R13425)
